2-methylfumaryl-CoA isomerase
KEGG ortholog K14470
Symbol: mct
EC: 5.4.1.3

## Reactions catalysed
2-Methylfumaryl-CoA <=> 3-Methylfumaryl-CoA (R09283)

## Pathways
Carbon fixation pathways in prokaryotes (map00720)
Metabolic pathways (map01100)
Microbial metabolism in diverse environments (map01120)
Carbon metabolism (map01200)

## Modules
3-Hydroxypropionate bi-cycle (M00376)

## Functional classification
Enzymes > 5. Isomerases > 5.4  Intramolecular transferases > 5.4.1  Transferring acyl groups > 5.4.1.3  2-methylfumaryl-CoA isomerase

## Cross-references
COG: COG1804

## References
Zarzycki J et al. Identifying the missing steps of the autotrophic 3-hydroxypropionate CO2 fixation cycle in Chloroflexus aurantiacus. Proc Natl Acad Sci U S A 106:21317-22 (2009) doi:10.1073/pnas.0908356106
